Complex: cRET-Shc-Grb2-Gab2-P85PI3K-Shp2 complex
Species: Mus musculus
Database: CORUM
Functions: second-messenger-mediated signaling; transmembrane receptor protein tyrosine kinase signaling pathway
Purification: coimmunoprecipitation
Reference: PMID 10995764

Subunits (6):
- Gab2 (growth factor receptor bound protein 2-associated protein 2): GRB2-associated-binding protein 2
- Grb2 (growth factor receptor bound protein 2): Growth factor receptor-bound protein 2
- Pik3r1 (phosphoinositide-3-kinase regulatory subunit 1): Phosphatidylinositol 3-kinase regulatory subunit alpha
- Ptpn11 (protein tyrosine phosphatase, non-receptor type 11): Tyrosine-protein phosphatase non-receptor type 11
- Ret (ret proto-oncogene): Proto-oncogene tyrosine-protein kinase receptor Ret
- Shc1 (src homology 2 domain-containing transforming protein C1): SHC-transforming protein 1
